Reaction: dTDP-4-dehydro-beta-L-rhamnose + H(+) + NADPH = dTDP-beta-L-rhamnose + NADP(+)
Mass and charge balanced.

The same reaction in each source database:
- BiGG: DTDP-L-rhamnose + Nicotinamide adenine dinucleotide phosphate = DTDP-4-dehydro-6-deoxy-L-mannose + H+ + Nicotinamide adenine dinucleotide phosphate - reduced
- KEGG: dTDP-L-rhamnose + NADP+ <=> dTDP-4-dehydro-beta-L-rhamnose + NADPH + H+
- MetaCyc: dTDP-beta-L-rhamnose + NADP+ <= dTDP-4-dehydro-beta-L-rhamnose + NADPH + H+
- Rhea: dTDP-beta-L-rhamnose + NADP(+) = dTDP-4-dehydro-beta-L-rhamnose + NADPH + H(+)
- SABIO-RK: NADP+ + dTDP-L-rhamnose = H+ + NADPH + dTDP-4-dehydro-beta-L-rhamnose
- ModelSEED: NADP + dTDP-rhamnose = NADPH + H+ + dTDP-4-oxo-L-rhamnose
- ModelSEED: NADPH + H+ + dTDP-4-oxo-L-rhamnose = NADP + dTDP-rhamnose
- VMH: h + Nicotinamide adenine dinucleotide phosphate - reduced + dTDP-4-dehydro-6-deoxy-L-mannose(2-) => Nicotinamide adenine dinucleotide phosphate + dTDP-L-rhamnose
- VMH: Nicotinamide adenine dinucleotide phosphate - reduced + h + dTDP-4-dehydro-6-deoxy-L-mannose(2-) => Nicotinamide adenine dinucleotide phosphate + dTDP-L-rhamnose

Names: DTDP-4-dehydrorhamnose reductase; dTDP-beta-L-rhamnose:NADP+ 4-oxidoreductase; dTDP-6-deoxy-L-mannose:NADP+ 4-oxidoreductase; R02777; TDP-4-keto-rhamnose reductase; dTDP-4-dehydrorhamnose reductase; dTDP-4-keto-L-rhamnose reductase; dTDP-4-ketorhamnose reductase; dTDP-rhamnose synthase; reductase, thymidine diphospho-4-ketorhamnose; thymidine diphospho-4-ketorhamnose reductase; DTDPDEHYRHAMREDUCT-RXN.c; rxn270_m; DTDPDEHYRHAMREDUCT-RXN.n; DTDPDEHYRHAMREDUCT-RXN.r
EC numbers: 1.1.1.133 (dTDP-4-dehydrorhamnose reductase)
Source identifiers: BiGG TDPDRR, KEGG R02777, MetaCyc DTDPDEHYRHAMREDUCT-RXN, Rhea 21796, SABIO-RK 2654, ModelSEED rxn02003, ModelSEED rxn19642, ModelSEED rxn32259, ModelSEED rxn38091, ModelSEED rxn38092, VMH TDPDRR, VMH TDPDRRr
MetaNetX MNXR146520
